Pathway: glycolysis
Organism: Vibrio cholerae serotype O1 (strain M66-2)

Class: Carbohydrate degradation

Sub-pathway: D-glyceraldehyde 3-phosphate and glycerone phosphate from D-glucose
Step 2 of 4: Glucose-6-phosphate isomerase, gene pgi (VCM66_0358), UniProt C3LRA6, EC 5.3.1.9
  alpha-D-glucose 6-phosphate = beta-D-fructose 6-phosphate [RHEA:11816]
  Location: Cytoplasm
  Evidence for the pathway: by sequence model

Sub-pathway: pyruvate from D-glyceraldehyde 3-phosphate
Step 3 of 5: 2,3-bisphosphoglycerate-independent phosphoglycerate mutase, gene gpmI (VCM66_0320), UniProt C3LR68, EC 5.4.2.12
  (2R)-2-phosphoglycerate = (2R)-3-phosphoglycerate [RHEA:15901]
  Cofactors: Mn(2+)
  Evidence for the pathway: by sequence model
Step 4 of 5: Enolase, gene eno (VCM66_2370), UniProt C3LQZ0, EC 4.2.1.11
  (2R)-2-phosphoglycerate = phosphoenolpyruvate + H2O [RHEA:10164]
  Cofactors: Mg(2+)
  Location: Cytoplasm. Secreted. Cell surface
  Evidence for the pathway: by sequence model
